Reaction: PMF [side 1] + L-lysine [side 2] + L-ornithine [side 1] = PMF [side 2] + L-lysine [side 1] + L-ornithine [side 2]
Mass and charge balanced. Transport between compartments.
Compounds:
- PMF (MNXM01; mnx:PMF), H, charge 1, SMILES [H+]
- L-lysine (MNXM1364268; chebi:32551), C6H15N2O2, charge 1, SMILES [NH3+]CCCC[C@H]([NH3+])C(=O)[O-]
- L-ornithine (MNXM741175; chebi:46911), C5H13N2O2, charge 1, SMILES [NH3+]CCC[C@H]([NH3+])C(=O)[O-]

The same reaction in each source database:
- BiGG: L-Lysine [cytosol] + H+ [mitochondrion] + Ornithine [mitochondrion] = H+ [cytosol] + Ornithine [cytosol] + L-Lysine [mitochondrion]
- VMH: h [cytosol] + Ornithine [cytosol] + L-lysine [mitochondrion] => h [mitochondrion] + L-lysine [cytosol] + Ornithine [mitochondrion]

Names: Mitochondrial Carrier (MC)
EC numbers: 2.A.29.19.1
Source identifiers: BiGG r2396, VMH r2396
MetaNetX MNXR106276
